Organism: Homo sapiens

Regulation collected from pathway and interaction resources:
SNAI1 (Zinc finger protein SNAI1) represses transcription of [this gene product] [TransmiR; PMID 22514743, 24145190]
ZEB1 (Zinc finger E-box-binding homeobox 1) activates (majority of sources) or inhibits [this gene product] [TransmiR; PMID 19935649, 23175673]
CEBPB (CCAAT/enhancer-binding protein beta) represses transcription of [this gene product] [TransmiR; PMID 24994936]
CTNNB1 (Catenin beta-1) represses transcription of [this gene product] [TransmiR; PMID 26307673]
E2F1 (Transcription factor E2F1) induces transcription of [this gene product] [TransmiR; PMID 25216463]
GRHL2 (Grainyhead-like protein 2 homolog) induces transcription of [this gene product] [TransmiR; PMID 26887977]
IRF1 (Interferon regulatory factor 1) induces transcription of [this gene product] [TransmiR; PMID 25658920]
JUN (Transcription factor Jun) represses transcription of [this gene product] [TransmiR; PMID 25689935]
KLF4 (Krueppel-like factor 4) induces transcription of [this gene product] [TransmiR; PMID 27531889]
REST (RE1-silencing transcription factor) represses transcription of [this gene product] [TransmiR; PMID 28040710]
SNAI2 (Zinc finger protein SNAI2) represses transcription of [this gene product] [TransmiR; PMID 23447531]
TNF (Tumor necrosis factor) induces transcription of [this gene product] [TransmiR; PMID 24971753]
ZEB2 (Zinc finger E-box-binding homeobox 2) represses transcription of [this gene product] [TransmiR; PMID 27733346]

Target: hsa-miR-203a-3p
Identifier: MIMAT0000264